EIF3H (Homo sapiens): relations recorded in Comparative Toxicogenomics Database
This database curates links between chemicals and genes. Its gene-to-gene pairs are inferred by rule, often only because both genes are linked to the same chemical, so the cited papers may not show a direct effect.

EIF3H has its expression controlled by FGF2 [PMID 37664457].
EIF3H is affected by 2,2',4,4'-Tetrabromodiphenyl ether [PMID 31675489]; 2,4,6-tribromophenol [PMID 31675489]; 2,4-dibromophenyl 2,4,6-tribromophenyl ether [PMID 31675489]; 3,3',5,5'-tetrabromobisphenol A [PMID 31675489]; 5-fluorouracil [PMID 15585135, 16803524]; Aflatoxin B2 alpha [PMID 30157460]; Bisphenol B [PMID 34186270]; CGP 52608 [PMID 28238834]; FR900359 [PMID 37730182]; all-trans-retinoic acid [PMID 33167477]; aristolochic acid A [PMID 33212167]; benzatropine [PMID 34122009]; benzo[a]pyrene [PMID 30157460]; bisphenol F [PMID 34186270]; caffeine [PMID 35688186]; chloropicrin [PMID 26352163]; cyclosporin A [PMID 25562108]; disodium selenite [PMID 18175754]; doxorubicin [PMID 29803840]; ivermectin [PMID 32959892]; methylmercury chloride [PMID 28001369]; methylparaben [PMID 31745603]; ribonucleotide; sodium arsenite [PMID 30528433]; sunitinib [PMID 31533062].
EIF3H is in a complex with RORA.